PST1 (SGD:S000002462)
Organism: Saccharomyces cerevisiae S288C
Type: Gene Ontology causal activity model

Annotated activities:
- PST1 has no recorded molecular function [GO_REF:0000015]
- PST1 acts in fungal-type cell wall organization [PMID 15583168]
Other statements:
- PST1 (located in cell periphery) [PMID 26928762]
- PST1 (located in fungal-type cell wall) [PMID 15583168]
- PST1 (located in fungal-type vacuole) [PMID 26928762]
- PST1 (located in plasma membrane) [PMID 15583168]